A biochemical reaction

[Equation]
2,3-Bis-(O-phytanyl)-sn-glycerol 1-phosphate + 8 NADP+ <=> 2,3-Bis-(O-geranylgeranyl)-sn-glycerol 1-phosphate + 8 NADPH + 8 H+

[Compounds]
  NADPH (C00005, C21H30N7O17P3)
  NADP+ (C00006, C21H29N7O17P3)
  H+ (C00080, H)
  2,3-Bis-(O-geranylgeranyl)-sn-glycerol 1-phosphate (C04638, C43H73O6P)
  2,3-Bis-(O-phytanyl)-sn-glycerol 1-phosphate (C20518, C43H89O6P)

[Substrate-product pairs]
  NADPH / NADP+ (RC00001)
  2,3-Bis-(O-geranylgeranyl)-sn-glycerol 1-phosphate / 2,3-Bis-(O-phytanyl)-sn-glycerol 1-phosphate (RC03134)

[Pathways]
  Glycerophospholipid metabolism (map00564)
  Biosynthesis of secondary metabolites (map01110)

Name of this reaction: 2,3-bis-(O-phytanyl)-sn-glycerol 1-phosphate:NADP+ oxidoreductase
KEGG reaction R10326

[Enzymes]
  2,3-bis-O-geranylgeranyl-sn-glycerol 1-phosphate reductase [NAD(P)H] (EC 1.3.1.101)

[Orthologs]
  digeranylgeranylglycerophospholipid reductase (GGR, K17830)

[Cross-references]
  RHEA: 36038 36042
